N-Hydroxy-2-acetamidofluorene (cpd02455) in ModelSEED biochemistry

formula C15H13NO2, charge 0, mass 239.0; SMILES CC(=O)N(O)c1ccc2c(c1)Cc1ccccc1-2; InChIKey SOKUIEGXJHVFDV-UHFFFAOYSA-N

Synonyms: 2-(N-Acetylhydroxylamino)fluorene; 2-(N-Hydroxyacetamido)fluorene; Fluorenyl-2-acethydroxamic acid; Hydroxyacetylaminofluorene; N-(9H-fluoren-2-yl)-N-hydroxyacetamide; N-Fluoren-2-ylacetohydroxamic acid; N-Hydroxy-N-acetyl-2-aminofluorene

KEGG C03954; MetaCyc N-HYDROXY-2-ACETAMIDOFLUORENE; ChEBI 17931

Formed in:
- H2O + 2-Acetamidofluorene + NAD-P-OR-NOP <=> H+ + N-Hydroxy-2-acetamidofluorene + NADH-P-OR-NOP (rxn17261, EC 1.7.1.12)
Consumed in:
- NADH + H+ + N-Hydroxy-2-acetamidofluorene => H2O + NAD + 2-Acetamidofluorene (rxn02839, EC 1.7.1.12)
- NADPH + H+ + N-Hydroxy-2-acetamidofluorene => H2O + NADP + 2-Acetamidofluorene (rxn02840, EC 1.7.1.12)